Regulon: LexA regulon
Species: Geobacillus kaustophilus HTA426
Database: RegPrecise 3
Biological process: SOS response
Effector: DNA damage
Regulator family: LexA
Regulator locus tag: GK1328
Regulog: LexA - Bacillales
Regulator type: Transcription factor
Regulation mode: repressor
Size: 20 genes in 9 operons
Method: comparative genomics reconstruction; positions are relative to the first gene's start codon

Regulated operons:
- yneB-ynzC-tkt-yneE-yneF. Sites: ACAAACATAGGTTCGA at -419 (score 5.1); ACAAACAAATGTTCCT at -390 (score 4.6); GCGAACAAACATTCTA at -357 (score 4). Genes: yneB (GK1330): Site-specific recombinase, DNA invertase; ynzC (GK1331): Hypothetical protein; tkt (GK1332): Transketolase (EC 2.2.1.1); yneE (GK1333): Hypothetical protein; yneF (GK1334): Hypothetical protein.
- xkdA. Site: AAGAACACATGTTCCT at -39 (score 4.4). Genes: xkdA (GK0489): Phage-like element PBSX protein xkdA.
- uvrB-uvrA. Site: ACGAATATGAGTTCGC at -85 (score 4.8). Genes: uvrB (GK3086): Excinuclease ABC subunit B; uvrA (GK3085): Excinuclease ABC subunit A.
- sda. Site: CAGAACGGTTGTTCTC at -105 (score 3.9). Genes: sda (GK2527): Sporulation inhibitor sda.
- recA. Site: ACGAATGGACGTTCGT at -85 (score 4.4). Genes: recA (GK1295): Recombination protein A.
- parE-parC. Site: AGAAACAGGTGTTCTT at -40 (score 4.1). Genes: parE (GK1751): Topoisomerase IV subunit B (EC 5.99.1.-); parC (GK1750): Topoisomerase IV subunit A (EC 5.99.1.-).
- lexA. Sites: TAGAATGTTTGTTCGC at -136 (score 4.5); AGGAACATTTGTTTGT at -103 (score 4.9); TCGAACCTATGTTTGT at -74 (score 5.1). Genes: lexA (GK1328): SOS-response transcriptional repressor.
- addB-addA-sbcD-sbcC. Site: GCGAACATACGTGCTA at -55 (score 4.1). Genes: addB (GK0681): ATP-dependent deoxyribonuclease (subunit B); addA (GK0682): ATP-dependent deoxyribonuclease (subunit A); sbcD (GK0683): DNA repair exonuclease subunit D; sbcC (GK0684): DNA repair exonuclease subunit C.
- pcrA-ligA-yerH. Site: TAGAACATATGTTTTG at -31 (score 4.8). Genes: pcrA (GK0275): ATP-dependent DNA helicase; ligA (GK0276): NAD-dependent DNA ligase; yerH (GK0277): Putative lipoprotein.
